Hint1 (MGI:MGI:1321133)
GO-CAM causal activity model. Organism: Mus musculus.

Other statements:
- Hint1 (located in nucleus) [direct assay: PMID 9770345]